EC 3.5.2.6: beta-lactamase (BRENDA) (part 3 of 44)
Reaction: A beta-lactam + H2O = a substituted beta-amino acid

Protein (continued):
- blaC (P9WKD3) (gene blaC); Mycobacterium tuberculosis, Mycobacterium tuberculosis H37Rv [Chow 2013, Hazra 2014]
- blaCIA-1 (G9M9P7); Chryseobacterium indologenes, Chryseobacterium indologenes ATCC 29897 [Matsumoto 2012]
- blaCMY-70 (K0GES5), blaCMY-74 (K0GET7), blaCMY-83 (K0GG60) (blaCMY-70 (K0GES5): isolated from faecal samples of healthy humans of La Rioja region (Northern Spain), September to November 2010; blaCMY-74 (K0GET7): isolated from faecal samples of healthy humans of La Rioja region (Northern Spain), September to November 2010; blaCMY-83 (K0GG60): isolated from faecal samples of healthy humans of La Rioja region (Northern Spain), September to November 2010); Citrobacter braakii [Porres-Osante 2015]
- blaCTX-M-26 (Q8GD10); Klebsiella pneumoniae [Munday 2004]
- blaCTX-M-55 (Q0GA57), blaCTX-M-27 (Q840M4), blaUOE-1 (Q9EXV5), blaCTX-M-14 (Q9L5C7); Escherichia coli [Li 2015]
- blaCTX-M-64 (A5LH21); Shigella sonnei, Shigella sonnei UIH-1 [Nagano 2009]
- blaF (Q59517) (blaF (Q59517): chromosomally encoded enzyme); Mycolicibacterium fortuitum [Sauvage 2006]
- blaGES-5 (A0EL75), blages-1 (Q7BEB3), blaGES-2 (Q93F76) (blaGES-5 (A0EL75): gene bla GES-5; blages-1 (Q7BEB3): gene bla GES-1; blaGES-2 (Q93F76): gene bla GES-2); Pseudomonas aeruginosa [Stewart 2015]
- blaGES-5 (Q09HD0); Klebsiella pneumoniae, Klebsiella pneumoniae CHAK36 [Bae 2007]
- blaIMP (Q8GIW8); Pseudomonas putida [Docquier 2003]
- blaIMP-1 (Q79MP6) (gene blaIMP-1; blaIMP-cluster-producingstrains); Pseudomonas aeruginosa, Pseudomonas aeruginosa blaIMP-cluster-producing [Motoshima 2008]
- blaIMP-10 (Q7DH52) (IMP-10; gene blaIMP-10); Pseudomonas aeruginosa [Takeda 2008]
- blaIMP-15 (Q53CM3), oxa2 (Q7AYX1) (clinical human isolates from a Mexican tertiary-care hospital, strain 4677, gene blaVIM-1; blaIMP-15 (Q53CM3): IMP-15; clinical human isolates from a Mexican tertiary-care hospital, strain 4677, gene blaIMP-15; oxa2 (Q7AYX1): OXA-2; gene blaOXA-2); Pseudomonas aeruginosa [Garza-Ramos 2008]
- blaIMP-2 (Q9KVZ2) (gene blaIMP-2); Acinetobacter baumannii [Yamaguchi 2015]
- blaKHM-1 (A8R403); Citrobacter freundii [Sekiguchi 2008]
- blaMOX-1 (Q51578) (mox1, plasmid-encoded); Klebsiella pneumoniae, Klebsiella pneumoniae NU2936 [Oguri 2014]
- blaNDM-1 (C7C422), blaCTX-M-15 (Q2PUH3), blaCMY-2 (Q48434), blaIMP-4 (Q4LDF1), KPC-2 (Q93LQ9) (blaNDM-1 (C7C422): gene blaNDM-1; 84 multidrug-resistant Klebsiella pneumoniae (MDR-KP) isolates from a chinese hospital from January to October 2012; blaCTX-M-15 (Q2PUH3): gene blaCTX-M-15; 84 multidrug-resistant Klebsiella pneumoniae (MDR-KP) isolates from a chinese hospital from January to October 2012; blaCMY-2 (Q48434): gene blaCMY-2; 84 multidrug-resistant Klebsiella pneumoniae (MDR-KP) isolates from a chinese hospital from January to October 2012; blaIMP-4 (Q4LDF1): gene blaIMP-4; 84 multidrug-resistant Klebsiella pneumoniae (MDR-KP) isolates from a chinese hospital from January to October 2012; KPC-2 (Q93LQ9): gene blaKPC-2; 84 multidrug-resistant Klebsiella pneumoniae (MDR-KP) isolates from a chinese hospital from January to October 2012); Klebsiella pneumoniae [Wei 2015]
- blaNDM-1 (C7C422), blaNDM-10 (S5ZIP8), blaNDM-9 (T2A6Y2) (blaNDM-1 (C7C422): gene blaNDM-1; blaNDM-10 (S5ZIP8): gene blaNDM-10; blaNDM-9 (T2A6Y2): gene blaNDM-9); Klebsiella pneumoniae [Makena 2015]
- blaNDM-2 (F2YZ26) (gene blaNDM-2); Acinetobacter baumannii [Makena 2015]
- blaOXA-17 (Q27JM4), blaoxa-10 (Q6QJ55), blaP1 (Q7BHJ5), blaVIM-3 (Q9F629); Pseudomonas aeruginosa [Yan 2006]
- blaOXA-229 (I6S7G0); Acinetobacter bereziniae [Bonnin 2012]
- blaOXA-33 (Q8RLA6); Acinetobacter baumannii [Tan 2010]
- blaOXA-55 (Q6VCW0) (clinical isolate KB-1); Shewanella algae [Heritier 2004]
- blaP1 (Q7BHJ5) (cluster B Italian isolates; genes blaVIM-1 and bla-VIM-2; blaP1 (Q7BHJ5): beta-lactamase PSE-1; genes blaPSE-1); Pseudomonas aeruginosa [Edalucci 2008]
- blaSHV-55 (Q4TVR4); Klebsiella pneumoniae [Mendonca 2008]
- blaTEM-107 (Q8KQ59); Klebsiella pneumoniae [Lee 2011]
- blaTEM-149 (Q1KY81) (SS-13); Klebsiella aerogenes, Klebsiella aerogenes SS-13 [Perilli 2008]
- blaVIM-1 (Q8G979); Pseudomonas putida [Lombardi 2002]
- blaVIM-13 (Q2HY42), blaVIM (Q9XAY4) (blaVIM-13 (Q2HY42): SL2; blaVIM (Q9XAY4): SL2); Pseudomonas aeruginosa SL2 [Juan 2008]
- blaVIM-13 (Q2HY42), blaVIM (Q9XAY4) (clinical human isolates from Majorca, Spain, e.g. strain PA-SL2, and strain PAO1, genes blaVIM-1 and blaVIM-13; blaVIM-13 (Q2HY42): SL2; blaVIM (Q9XAY4): SL2); Pseudomonas aeruginosa [Juan 2008]
- blaVIM-2 (Q9K2N0); Pseudomonas aeruginosa [Quinteira 2005, Garcia-Saez 2008]
- blaVIM-2 (Q9K2N0) (isolated from a clinical strain, gene blaVIM?2); Pseudomonas aeruginosa [Aitha 2014]
- blaVIM-4 (Q8KRJ3); Pseudomonas aeruginosa [Lassaux 2011]
- blaVIM-5 (Q4ZE97); Enterobacter cloacae [Gacar 2005]
- blaVIM-6 (Q8GCU7); Pseudomonas putida [Koh 2008]
- blm (P04190); Bacillus cereus [Llarrull 2008]
- blm (P04190) (569/H/9); Bacillus cereus, Bacillus cereus 569/H/9 [Badarau 2008]
- ccrA (P25910); Bacteroides fragilis [Zhang 2014]
- cphA (P26918); Aeromonas hydrophila [Garau 2005, Horsfall 2007, Bebrone 2008]
- ctx-m-14 (D2D9A0), blaCTX-M-15 (Q2PUH3); Klebsiella pneumoniae [Li 2015]
- E9RIT0; Stenotrophomonas maltophilia [Zhang 2014]
- ECA2849 (Q6D395) (subsp. atroseptica DSM 30184 (also recently named Pectobacterium atrosepticum)); Pectobacterium carotovorum [Stoczko 2008]
- fus1 (Q6XL56) (fus1 (Q6XL56): subsp. polymorphum NI61; fus1 (Q6XL56): Fusobacterium nucleatum polymorphum strain NI61); Fusobacterium nucleatum [Voha 2006]
- G3GCC6; Klebsiella pneumoniae, Klebsiella pneumoniae NP6 [Khan 2014]
- imiS (O31272); Aeromonas veronii bv. sobria, Aeromonas veronii [Sharma 2008, Zhang 2014]
- IMP-18 (Q5U807); Pseudomonas aeruginosa, Pseudomonas aeruginosa PS297 [Borgianni 2011]
- IRZ65_19440 (Q670S6); Pseudomonas luteola [Doublet 2010]
- J9XTR7 (gene OXA24); Acinetobacter baumannii [Che 2014]
- MAB_4800 (B1MM83) (R or S derivative, gene MAB_2875); Mycobacteroides abscessus, Mycobacteroides abscessus CIP 104536 [Dubee 2015]
- MSMEG_4455 (A0R0P0) (i.e. Mycobacterium smegmatis); Mycolicibacterium smegmatis, Mycolicibacterium smegmatis ATCC 700084, Mycolicibacterium smegmatis mc(2)155 [Bansal 2017]
- OXA-1 (P13661); Escherichia coli [Leonard 2008]
- OXA-1 (P13661) (gene blaOXA-1); Escherichia coli [Che 2014]
- OXA-1 (P13661), bla (P62593) (OXA-1 (P13661): class D OXA-1 beta-lactamase, E. coli; bla (P62593): class A TEM-2 enzyme Escherichia coli); Escherichia coli [Perumal 2008]
- OXA-10 (P14489); Pseudomonas aeruginosa [Chao 2008]
- OXA-10 (P14489) (class D beta-lactamase); Pseudomonas aeruginosa [Paetzel 2000]
- oxa-4 (E7BCS7); Achromobacter sp. sallbros1 [El Salabi 2012]
- OXA-48 (Q6XEC0) (the recombinant plasmid pVT-1 is used as a source of the blaOXA-48 gene. The blaOXA-48 ORF is subcloned into expression vector pET-9a to yield recombinant plasmid pET-OXA-48. Escherichia coli MCT236(DE3) is used as the host for overproduction of the OXA-48 enzyme); Klebsiella pneumoniae [Docquier 2009]
- oxa-51 (Q5QT35) (from genetically distinct carbapenem-resistant strains from Argentina); Acinetobacter baumannii [Brown 2005]
- oxa-63 (Q50H31); Brachyspira pilosicoli, Brachyspira pilosicoli BM4442 [Meziane-Cherif 2008]
- P52699; Serratia marcescens [Yamaguchi 2005, Kurosaki 2006, Griffin 2011, Gangadharappa 2019]
- P52700; Stenotrophomonas maltophilia [Simm 2005, Nauton 2008, Hu 2008c]
- P52700 (metallo-beta-lactamase L1); Stenotrophomonas maltophilia [Garrity 2004]
- penB1 (B8R6A5), blaPEN-B2 (C1J897), blaPEN-B3 (C1J899), blaPEN-B4 (C1J8A0) (penB1 (B8R6A5): PenB1; blaPEN-B2 (C1J897): PenB2; blaPEN-B3 (C1J899): PenB3; blaPEN-B4 (C1J8A0): PenB4); Burkholderia cenocepacia [Poirel 2009]
- penP (P00808); Bacillus licheniformis [Risso 2009, Wong 2011]
- penP (P00808) (class A enzyme BS3); Bacillus licheniformis [Fonze 2002]
- pom1 (E6Y3G9); Pseudomonas otitidis [Borgianni 2015]
- poxB (Q6PL88); Pseudomonas aeruginosa [Girlich 2004]
- pse4 (P16897) (class A enzyme PSE-4, the active site structure involves Ser70, Lys73, Ser130, Glu166, Asn170, and Arg234 as catalytic residues); Pseudomonas aeruginosa [Lim 2001]
- Q3HLW6; Shigella flexneri [Hu 2008a]
- Q59401 (P99); Enterobacter cloacae, Enterobacter cloacae P99 [Perumal 2008]
- Q6JE29; Chryseobacterium indologenes [Perilli 2006]
- Q6JP75 (the blaSFC-1 gene is contained in the chromosome of Serratia fonticola UTAD54 and is absent from other Serratia fonticola strains); Serratia fonticola, Serratia fonticola UTAD54 [Henriques 2004]
- sfhI (Q9RMI1); Serratia fonticola, Serratia fonticola UTAD54 [Fonseca 2011]
- STK_15850 (Q970L2); Sulfurisphaera tokodaii [Shimada 2010]
- sul1 (Q704U4); Pseudomonas aeruginosa [Castanheira 2004]
- TEM-1 (Q6SJ61); Escherichia coli [Avci 2016]
- VIM-2 (Q7BJM5) (enzyme is encoded by Tn1332); Pseudomonas putida [Poirel 2006]
- VIM-7 (Q840P9); Pseudomonas aeruginosa [Samuelsen 2008b, Borra 2011]
- VIM-7 (Q840P9) (metallo-beta-lactamase VIM-7; isolate from the USA, gene blaVIM-7); Pseudomonas aeruginosa [Li 2008]
- VSAL_I0265 (B6EPH0); Aliivibrio salmonicida [Kristiansen 2015]

References:
[Lim 2001] Lim, D.; Sanschagrin, F.; Passmore, L.; De Castro, L.; Levesque, R.C.; Strynadka, N.C. Insights into the molecular basis for the carbenicillinase activity of PSE-4 beta-lactamase from crystallographic and kinetic studies (2001), Biochemistry, 40, 395-402.
[Fonze 2002] Fonze, E.; Vanhove, M.; Dive, G.; Sauvage, E.; Frere, J.M.; Charlier, P. Crystal structures of the Bacillus licheniformis BS3 class A beta-lactamase and of the acyl-enzyme adduct formed with cefoxitin (2002), Biochemistry, 41, 1877-1885.
[Garrity 2004] Garrity, J.D.; Carenbauer, A.L.; Herron, L.R.; Crowder, M.W. Metal binding Asp-120 in metallo-beta-lactamase L1 from Stenotrophomonas maltophilia plays a crucial role in catalysis (2004), J. Biol. Chem., 279, 920-927.
[Paetzel 2000] Paetzel, M.; Danel, F.; de Castro, L.; Mosimann, S.C.; Page, M.G.; Strynadka, N.C. Crystal structure of the class D beta-lactamase OXA-10 (2000), Nat. Struct. Biol., 7, 918-925.
[Heritier 2004] Heritier, C.; Poirel, L.; Nordmann, P. Genetic and biochemical characterization of a chromosome-encoded carbapenem-hydrolyzing ambler class D beta-lactamase from Shewanella algae (2004), Antimicrob. Agents Chemother., 48, 1670-1675.
[Girlich 2004] Girlich, D.; Naas, T.; Nordmann, P. Biochemical characterization of the naturally occurring oxacillinase OXA-50 of Pseudomonas aeruginosa (2004), Antimicrob. Agents Chemother., 48, 2043-2048.
[Henriques 2004] Henriques, I.; Moura, A.; Alves, A.; Saavedra, M.J.; Correia, A. Molecular characterization of a carbapenem-hydrolyzing class A beta-lactamase, SFC-1, from Serratia fonticola UTAD54 (2004), Antimicrob. Agents Chemother., 48, 2321-2324.
[Castanheira 2004] Castanheira, M.; Toleman, M.A.; Jones, R.N.; Schmidt, F.J.; Walsh, T.R. Molecular characterization of a beta-lactamase gene, blaGIM-1, encoding a new subclass of metallo-beta-lactamase (2004), Antimicrob. Agents Chemother., 48, 4654-4661.
[Munday 2004] Munday, C.J.; Boyd, D.A.; Brenwald, N.; Miller, M.; Andrews, J.M.; Wise, R.; Mulvey, M.R.; Hawkey, P.M. Molecular and kinetic comparison of the novel extended-spectrum beta-lactamases CTX-M-25 and CTX-M-26 (2004), Antimicrob. Agents Chemother., 48, 4829-4834.
[Gacar 2005] Gacar, G.G.; Midilli, K.; Kolayli, F.; Ergen, K.; Gundes, S.; Hosoglu, S.; Karadenizli, A.; Vahaboglu, H. Genetic and enzymatic properties of metallo-beta-lactamase VIM-5 from a clinical isolate of Enterobacter cloacae (2005), Antimicrob. Agents Chemother., 49, 4400-4403.
[Quinteira 2005] Quinteira, S.; Sousa, J.C.; Peixe, L. Characterization of In100, a new integron carrying a metallo-{beta}-lactamase and a carbenicillinase, from Pseudomonas aeruginosa (2005), Antimicrob. Agents Chemother., 49, 451-453.
[Sauvage 2006] Sauvage, E.; Fonze, E.; Quinting, B.; Galleni, M.; Frere, J.M.; Charlier, P. Crystal structure of the Mycobacterium fortuitum class A beta-lactamase: structural basis for broad substrate specificity (2006), Antimicrob. Agents Chemother., 50, 2516-2521.
[Voha 2006] Voha, C.; Docquier, J.D.; Rossolini, G.M.; Fosse, T. Genetic and biochemical characterization of FUS-1 (OXA-85), a narrow-spectrum class D beta-lactamase from Fusobacterium nucleatum subsp. polymorphum (2006), Antimicrob. Agents Chemother., 50, 2673-2679.
[Simm 2005] Simm, A.M.; Loveridge, E.J.; Crosby, J.; Avison, M.B.; Walsh, T.R.; Bennett, P.M. Bulgecin A: a novel inhibitor of binuclear metallo-beta-lactamases (2005), Biochem. J., 387, 585-590.
[Brown 2005] Brown, S.; Young, H.K.; Amyes, S.G. Characterisation of OXA-51, a novel class D carbapenemase found in genetically unrelated clinical strains of Acinetobacter baumannii from Argentina (2005), Clin. Microbiol. Infect., 11, 15-23.
[Yamaguchi 2005] Yamaguchi, Y.; Kuroki, T.; Yasuzawa, H.; Higashi, T.; Jin, W.; Kawanami, A.; Yamagata, Y.; Arakawa, Y.; Goto, M.; Kurosaki, H. Probing the role of Asp-120(81) of metallo-beta-lactamase (IMP-1) by site-directed mutagenesis, kinetic studies, and X-ray crystallography (2005), J. Biol. Chem., 280, 20824-20832.
[Garau 2005] Garau, G.; Bebrone, C.; Anne, C.; Galleni, M.; Frere, J.M.; Dideberg, O. A metallo-beta-lactamase enzyme in action: crystal structures of the monozinc carbapenemase CphA and its complex with biapenem (2005), J. Mol. Biol., 345, 785-795.
[Docquier 2003] Docquier, J.D.; Riccio, M.L.; Mugnaioli, C.; Luzzaro, F.; Endimiani, A.; Toniolo, A.; Amicosante, G.; Rossolini, G.M. IMP-12, a new plasmid-encoded metallo-beta-lactamase from a Pseudomonas putida clinical isolate. (2003), Antimicrob. Agents Chemother., 47, 1522-1528.
[Poirel 2006] Poirel, L.; Cabanne, L.; Collet, L.; Nordmann, P. Class II transposon-borne structure harboring metallo-beta-lactamase gene blaVIM-2 in Pseudomonas putida. (2006), Antimicrob. Agents Chemother., 50, 2889-2891.
[Lombardi 2002] Lombardi, G.; Luzzaro, F.; Docquier, J.D.; Riccio, M.L.; Perilli, M.; Coli, A.; Amicosante, G.; Rossolini, G.M.; Toniolo, A. Nosocomial infections caused by multidrug-resistant isolates of Pseudomonas putida producing VIM-1 metallo-beta-lactamase. (2002), J. Clin. Microbiol., 40, 4051-4055.
[Horsfall 2007] Horsfall, L.E.; Garau, G.; Lienard, B.M.; Dideberg, O.; Schofield, C.J.; Frere, J.M.; Galleni, M. Competitive inhibitors of the CphA metallo-beta-lactamase from Aeromonas hydrophila (2007), Antimicrob. Agents Chemother., 51, 2136-2142.
[Perilli 2006] Perilli, M.; Caporale, B.; Celenza, G.; Pellegrini, C.; Docquier, J.D.; Mezzatesta, M.; Rossolini, G.M.; Stefani, S.; Amicosante, G. Identification and characterization of a new metallo-beta-lactamase, IND-5, from a clinical isolate of Chryseobacterium indologenes (2006), Antimicrob. Agents Chemother., 51, 2988-2990.
[Meziane-Cherif 2008] Meziane-Cherif, D.; Lambert, T.; Dupechez, M.; Courvalin, P.; Galimand, M. Genetic and biochemical characterization of OXA-63, a new class D beta lactamase from Brachyspira pilosicoli BM4442 (2008), Antimicrob. Agents Chemother., 52, 1264-1268.
[Kurosaki 2006] Kurosaki, H.; Yamaquchi, Y.; Yasuzawa, H.; Jin, W.; Yamagata, Y.; Arakawa, Y. Probing, inhibition, and crystallographic characterization of metallo-beta -lactamase (IMP-1) with fluorescent agents containing dansyl and thiol groups (2006), ChemMedChem, 1, 969-972.
[Bae 2007] Bae, I.K.; Lee, Y-N.; Jeong, S.H.; Hong, S.G.; Lee, J.H.; Lee, S.H.; Kim, H.J.; Youn, H. Genetic and biochemical characterization of GES-5, an extended-spectrum class A beta-lactamase from Klebsiella pneumoniae (2007), Diagn. Microbiol. Infect. Dis., 58, 465-468.
[Hu 2008a] Hu, G.-Z.; Chen, H.-Y.; Si, H.-B.; Deng, L.-X.; Wei, Z.-Y.; Yuan, L.; Kuang, X.-H. Phenotypic and molecular characterization of TEM-116 extended-spectrum beta-lactamase produced by a Shigella flexneri clinical isolate from chickens (2008), FEMS Microbiol. Lett., 279, 162-166.
[Yan 2006] Yan, J.J.; Hsueh, P.R.; Lu, J.J.; Chan, F.Y.; Ko, W.C.; Wu, J.J. Characterization of acquired beta-lactamases and their genetic support in multidrug-resistant Pseudomonas aeruginosa isolates in Taiwan: the prevalence of unusual integrons (2006), J. Antimicrob. Chemother., 58, 530-536.
[Nauton 2008] Nauton, L.; Kahn, R.; Garau, G.; Hernandez, J.F.; Dideberg, O. Structural insights into the design of inhibitors for the L1 metallo-beta-lactamase from Stenotrophomonas maltophilia (2008), J. Mol. Biol., 375, 257-269.
[Garza-Ramos 2008] Garza-Ramos, U.; Morfin-Otero, R.; Sader, H.S.; Jones, R.N.; Hernández, E.; Rodriguez-Noriega, E.; Sanchez, A.; Carrillo, B.; Esparza-Ahumada, S.; Silva-Sanchez, J. Metallo-beta-lactamase gene bla(IMP-15) in a class 1 integron, In95, from Pseudomonas aeruginosa clinical isolates from a hospital in Mexico (2008), Antimicrob. Agents Chemother., 52, 2943-2946.
[Li 2008] Li, H.; Toleman, M.A.; Bennett, P.M.; Jones, R.N.; Walsh, T.R. Complete Sequence of p07-406, a 24,179-base-pair plasmid harboring the blaVIM-7 metallo-beta-lactamase gene in a Pseudomonas aeruginosa isolate from the United States (2008), Antimicrob. Agents Chemother., 52, 3099-3105.
[Juan 2008] Juan, C.; Beceiro, A.; Gutiérrez, O.; Albertí, S.; Garau, M.; Pérez, J.L.; Bou, G.; Oliver, A. Characterization of the new metallo-beta-lactamase VIM-13 and its integron-borne gene from a Pseudomonas aeruginosa clinical isolate in Spain (2008), Antimicrob. Agents Chemother., 52, 3589-3596.
[Takeda 2008] Takeda, S.; Nakai, T.; Ikeda, F.; Hatano, K. Overproduction of a metallo-beta-lactamase by a strong promoter causes high-level imipenem resistance in a clinical isolate of Pseudomonas aeruginosa (2008), Chemotherapy, 54, 181-187.
[Edalucci 2008] Edalucci, E.; Spinelli, R.; Dolzani, L.; Riccio, M.L.; Dubois, V.; Tonin, E.A.; Rossolini, G.M.; Lagatolla, C. Acquisition of different carbapenem resistance mechanisms by an epidemic clonal lineage of Pseudomonas aeruginosa (2008), Clin. Microbiol. Infect., 14, 88-90.
[Motoshima 2008] Motoshima, M.; Yanagihara, K.; Yamamoto, K.; Morinaga, Y.; Matsuda, J.; Sugahara, K.; Hirakata, Y.; Yamada, Y.; Kohno, S.; Kamihira, S. Quantitative detection of metallo-beta-lactamase of blaIMP-cluster-producing Pseudomonas aeruginosa by real-time polymerase chain reaction with melting curve analysis for rapid diagnosis and treatment of nosocomial infection (2008), Diagn. Microbiol. Infect. Dis., 61, 222-226.
[Chao 2008] Chao, Z.; Xiao-Feng, W.; Dan-Hong, S.; Jin-Ping, Y.; Nan-Shan, Z. Outbreak of Pseudomonas aeruginosa producing IMP-9-type metallo-beta-lactamase in Guangzhou, China (2008), Int. J. Antimicrob. Agents, 32, 363-365.
[Koh 2008] Koh, T.H.; Yamaguchi, K.; Ishii, Y. Characterisation of the metallo-beta-lactamase VIM-6 and its genetic support (2008), Int. J. Antimicrob. Agents, 32, 446-449.
[Garcia-Saez 2008] Garcia-Saez, I.; Docquier, J.D.; Rossolini, G.M.; Dideberg, O. The three-dimensional structure of VIM-2, a Zn-beta-lactamase from Pseudomonas aeruginosa in its reduced and oxidised form (2008), J. Mol. Biol., 375, 604-611.
[Mendonca 2008] Mendonca, N.; Manageiro, V.; Bonnet, R.; Canica, M. Biochemical characterization of SHV-55, an extended-spectrum class a beta -lactamase from Klebsiella pneumoniae (2008), Antimicrob. Agents Chemother., 52, 1897-1898.
[Stoczko 2008] Stoczko, M.; Frere, J.; Rossolini, G.M.; Docquier, J. Functional diversity among metallo-beta -lactamases: characterization of the CAR-1 enzyme of Erwinia carotovora (2008), Antimicrob. Agents Chemother., 52, 2473-2479.
[Samuelsen 2008b] Samuelsen, O.; Castanheira, M.; Walsh, T.R.; Spencer, J. Kinetic characterization of VIM-7, a divergent member of the VIM metallo-beta -lactamase family (2008), Antimicrob. Agents Chemother., 52, 2905-2908.
[Sekiguchi 2008] Sekiguchi, J.; Morita, K.; Kitao, T.; Watanabe, N.; Okazaki, M.; Miyoshi-Akiyama, T.; Kanamori, M.; Kirikae, T. KHM-1, a novel plasmid-mediated metallo-beta -lactamase from a Citrobacter freundii clinical isolate (2008), Antimicrob. Agents Chemother., 52, 4194-4197.
[Perilli 2008] Perilli, M.; Celenza, G.; De Santis, F.; Pellegrini, C.; Forcella, C.; Rossolini, G.M.; Stefani, S.; Amicosante, G. E240V substitution increases catalytic efficiency toward ceftazidime in a new natural TEM-type extended-spectrum beta -lactamase, TEM-149, from Enterobacter aerogenes and Serratia marcescens clinical isolates (2008), Antimicrob. Agents Chemother., 52, 915-919.
[Nagano 2009] Nagano, Y.; Nagano, N.; Wachino, J.; Ishikawa, K.; Arakawa, Y. Novel chimeric beta -lactamase CTX-M-64, a hybrid of CTX-M-15-like and CTX-M-14 beta -lactamases, found in a Shigella sonnei strain resistant to various oxyimino-cephalosporins, including ceftazidime (2009), Antimicrob. Agents Chemother., 53, 69-74.
[Poirel 2009] Poirel, L.; Rodriguez-Martinez, J.; Plesiat, P.; Nordmann, P. Naturally occurring class A beta -lactamases from the Burkholderia cepacia complex (2009), Antimicrob. Agents Chemother., 53, 876-882.
[Leonard 2008] Leonard, D.A.; Hujer, A.M.; Smith, B.A.; Schneider, K.D.; Bethel, C.R.; Hujer, K.M.; Bonomo, R.A. The role of OXA-1 beta -lactamase Asp66 in the stabilization of the active-site carbamate group and in substrate turnover (2008), Biochem. J., 410, 455-462.
[Bebrone 2008] Bebrone, C.; Anne, C.; Kerff, F.; Garau, G.; De Vriendt, K.; Lantin, R.; Devreese, B.; Van Beeumen, J.; Dideberg, O.; Frere, J.; Galleni, M. Mutational analysis of the zinc- and substrate-binding sites in the CphA metallo-beta -lactamase from Aeromonas hydrophila (2008), Biochem. J., 414, 151-159.
[Perumal 2008] Perumal, S.K.; Adediran, S.A.; Pratt, R.F. beta -Ketophosphonates as beta -lactamase inhibitors: Intramolecular cooperativity between the hydrophobic subsites of a class D beta -lactamase (2008), Bioorg. Med. Chem., 16, 6987-6994.
[Hu 2008c] Hu, Z.; Periyannan, G.; Bennett, B.; Crowder, M.W. Role of the Zn1 and Zn2 sites in Metallo-beta -lactamase L1 (2008), J. Am. Chem. Soc., 130, 14207-14216.
[Llarrull 2008] Llarrull, L.I.; Tioni, M.F.; Vila, A.J. Metal Content and Localization during Turnover in B. cereus Metallo-beta -lactamase (2008), J. Am. Chem. Soc., 130, 15842-15851.
[Sharma 2008] Sharma, N.; Hu, Z.; Crowder, M.W.; Bennett, B. Conformational changes in the metallo-beta -lactamase ImiS during the catalytic reaction: An EPR spectrokinetic study of Co(II)-spin label interactions (2008), J. Am. Chem. Soc., 130, 8215-8222.
[Badarau 2008] Badarau, A.; Page, M.I. Loss of enzyme activity during turnover of the Bacillus cereus beta -lactamase catalyzed hydrolysis of beta -lactams due to loss of zinc ion (2008), J. Biol. Inorg. Chem., 13, 919-928.
[Doublet 2010] Doublet, B.; Robin, F.; Casin, I.; Fabre, L.; Le Fleche, A.; Bonnet, R.; Weill, F.X. Molecular and biochemical characterization of the natural chromosome-encoded class A beta-lactamase from Pseudomonas luteola (2010), Antimicrob. Agents Chemother., 54, 45-51.
[Docquier 2009] Docquier, J.D.; Calderone, V.; De Luca, F.; Benvenuti, M.; Giuliani, F.; Bellucci, L.; Tafi, A.; Nordmann, P.; Botta, M.; Rossolini, G.M.; Mangani, S. Crystal structure of the OXA-48 beta-lactamase reveals mechanistic diversity among class D carbapenemases (2009), Chem. Biol., 16, 540-547.
[Risso 2009] Risso, V.A.; Primo, M.E.; Ermacora, M.R. Re-engineering a beta-lactamase using prototype peptides from a library of local structural motifs (2009), Protein Sci., 18, 440-449.
[Lassaux 2011] Lassaux, P.; Traore, D.A.; Loisel, E.; Favier, A.; Docquier, J.D.; Sohier, J.S.; Laurent, C.; Bebrone, C.; Frere, J.M.; Ferrer, J.L.; Galleni, M. Biochemical and structural characterization of the subclass B1 metallo-beta-lactamase VIM-4 (2011), Antimicrob. Agents Chemother., 55, 1248-1255.
[Borgianni 2011] Borgianni, L.; Prandi, S.; Salden, L.; Santella, G.; Hanson, N.D.; Rossolini, G.M.; Docquier, J.D. Genetic context and biochemical characterization of the IMP-18 metallo-beta-lactamase identified in a Pseudomonas aeruginosa isolate from the United States (2011), Antimicrob. Agents Chemother., 55, 140-145.
[Fonseca 2011] Fonseca, F.; Arthur, C.J.; Bromley, E.H.; Samyn, B.; Moerman, P.; Saavedra, M.J.; Correia, A.; Spencer, J. Biochemical characterization of Sfh-I, a subclass B2 metallo-beta-lactamase from Serratia fonticola UTAD54 (2011), Antimicrob. Agents Chemother., 55, 5392-5395.
[Lee 2011] Lee, K.; Yum, J.H.; Yong, D.; Jeong, S.H.; Rossolini, G.M.; Docquier, J.D.; Chong, Y. Biochemical characterization of the TEM-107 extended-spectrum beta-lactamase in a Klebsiella pneumoniae isolate from South Korea (2011), Antimicrob. Agents Chemother., 55, 5930-5932.
[El Salabi 2012] El Salabi, A.; Borra, P.S.; Toleman, M.A.; Samuelsen, O.; Walsh, T.R. Genetic and biochemical characterization of a novel metallo-beta-lactamase, TMB-1, from an Achromobacter xylosoxidans strain isolated in Tripoli, Libya (2012), Antimicrob. Agents Chemother., 56, 2241-2245.
[Bonnin 2012] Bonnin, R.A.; Ocampo-Sosa, A.A.; Poirel, L.; Guet-Revillet, H.; Nordmann, P. Biochemical and genetic characterization of carbapenem-hydrolyzing beta-lactamase OXA-229 from Acinetobacter bereziniae (2012), Antimicrob. Agents Chemother., 56, 3923-3927.
[Matsumoto 2012] Matsumoto, T.; Nagata, M.; Ishimine, N.; Kawasaki, K.; Yamauchi, K.; Hidaka, E.; Kasuga, E.; Horiuchi, K.; Oana, K.; Kawakami, Y.; Honda, T. Characterization of CIA-1, an Ambler class A extended-spectrum beta-lactamase from Chryseobacterium indologenes (2012), Antimicrob. Agents Chemother., 56, 588-590.
[Griffin 2011] Griffin, D.H.; Richmond, T.K.; Sanchez, C.; Moller, A.J.; Breece, R.M.; Tierney, D.L.; Bennett, B.; Crowder, M.W. Structural and kinetic studies on metallo-beta-lactamase IMP-1 (2011), Biochemistry, 50, 9125-9134.
[Tan 2010] Tan, Q.; Ogawa, A.M.; Painter, R.E.; Park, Y.W.; Young, K.; DiNinno, F.P. 4,7-Dichloro benzothien-2-yl sulfonylaminomethyl boronic acid: first boronic acid-derived beta-lactamase inhibitor with class A, C, and D activity (2010), Bioorg. Med. Chem. Lett., 20, 2622-2624.
[Wong 2011] Wong, W.T.; Chan, K.C.; So, P.K.; Yap, H.K.; Chung, W.H.; Leung, Y.C.; Wong, K.Y.; Zhao, Y. Increased structural flexibility at the active site of a fluorophore-conjugated beta-lactamase distinctively impacts its binding toward diverse cephalosporin antibiotics (2011), J. Biol. Chem., 286, 31771-31780.
[Borra 2011] Borra, P.S.; Leiros, H.K.; Ahmad, R.; Spencer, J.; Leiros, I.; Walsh, T.R.; Sundsfjord, A.; Samuelsen, O. Structural and computational investigations of VIM-7: insights into the substrate specificity of vim metallo-beta-lactamases (2011), J. Mol. Biol., 411, 174-189.
[Shimada 2010] Shimada, A.; Ishikawa, H.; Nakagawa, N.; Kuramitsu, S.; Masui, R. The first crystal structure of an archaeal metallo-beta-lactamase superfamily protein; ST1585 from Sulfolobus tokodaii (2010), Proteins Struct. Funct. Bioinform., 78, 2399-2402.
[Oguri 2014] Oguri, T.; Furuyama, T.; Okuno, T.; Ishii, Y.; Tateda, K.; Bonomo, R.A.; Shimizu-Ibuka, A. Crystal structure of Mox-1, a unique plasmid-mediated class C beta-lactamase with hydrolytic activity towards moxalactam (2014), Antimicrob. Agents Chemother., 58, 3914-3920.
[Borgianni 2015] Borgianni, L.; De Luca, F.; Thaller, M.C.; Chong, Y.; Rossolini, G.M.; Docquier, J.D. Biochemical characterization of the POM-1 metallo-beta-lactamase from Pseudomonas otitidis (2015), Antimicrob. Agents Chemother., 59, 1755-1758.
[Chow 2013] Chow, C.; Xu, H.; Blanchard, J.S. Kinetic characterization of hydrolysis of nitrocefin, cefoxitin, and meropenem by beta-lactamase from Mycobacterium tuberculosis (2013), Biochemistry, 52, 4097-4104.
[Hazra 2014] Hazra, S.; Xu, H.; Blanchard, J.S. Tebipenem, a new carbapenem antibiotic, is a slow substrate that inhibits the beta-lactamase from Mycobacterium tuberculosis (2014), Biochemistry, 53, 3671-3678.
[Aitha 2014] Aitha, M.; Marts, A.R.; Bergstrom, A.; Moeller, A.J.; Moritz, L.; Turner, L.; Nix, J.C.; Bonomo, R.A.; Page, R.C.; Tierney, D.L.; Crowder, M.W. Biochemical, mechanistic, and spectroscopic characterization of metallo-beta-lactamase VIM-2 (2014), Biochemistry, 53, 7321-7331.
[Stewart 2015] Stewart, N.K.; Smith, C.A.; Frase, H.; Black, D.J.; Vakulenko, S.B. Kinetic and structural requirements for carbapenemase activity in GES-type beta-lactamases (2015), Biochemistry, 54, 588-597.
[Yamaguchi 2015] Yamaguchi, Y.; Matsueda, S.; Matsunaga, K.; Takashio, N.; Toma-Fukai, S.; Yamagata, Y.; Shibata, N.; Wachino, J.; Shibayama, K.; Arakawa, Y.; Kurosaki, H. Crystal structure of IMP-2 metallo-beta-lactamase from Acinetobacter spp.: comparison of active-site loop structures between IMP-1 and IMP-2 (2015), Biol. Pharm. Bull., 38, 96-101.
[Zhang 2014] Zhang, Y.L.; Yang, K.W.; Zhou, Y.J.; LaCuran, A.E.; Oelschlaeger, P.; Crowder, M.W. Diaryl-substituted azolylthioacetamides: Inhibitor discovery of New Delhi metallo-beta-lactamase-1 (NDM-1) (2014), ChemMedChem, 9, 2445-2448.
[Dubee 2015] Dubee, V.; Bernut, A.; Cortes, M.; Lesne, T.; Dorchene, D.; Lefebvre, A.L.; Hugonnet, J.E.; Gutmann, L.; Mainardi, J.L.; Herrmann, J.L.; Gaillard, J.L.; Kremer, L.; Arthur, M. beta-Lactamase inhibition by avibactam in Mycobacterium abscessus (2015), J. Antimicrob. Chemother., 70, 1051-1058.
[Makena 2015] Makena, A.; Brem, J.; Pfeffer, I.; Geffen, R.E.; Wilkins, S.E.; Tarhonskaya, H.; Flashman, E.; Phee, L.M.; Wareham, D.W.; Schofield, C.J. Biochemical characterization of New Delhi metallo-beta-lactamase variants reveals differences in protein stability (2015), J. Antimicrob. Chemother., 70, 463-469.
[Kristiansen 2015] Kristiansen, A.; Grgic, M.; Altermark, B.; Leiros, I. Properties and distribution of a metallo-beta-lactamase (ALI-1) from the fish pathogen Aliivibrio salmonicida LFI1238 (2015), J. Antimicrob. Chemother., 70, 766-772.
[Che 2014] Che, T.; Bethel, C.R.; Pusztai-Carey, M.; Bonomo, R.A.; Carey, P.R. The different inhibition mechanisms of OXA-1 and OXA-24 beta-lactamases are determined by the stability of active site carboxylated lysine (2014), J. Biol. Chem., 289, 6152-6164.
[Khan 2014] Khan, A.; Faheem, M.; Danishuddin, M.; Khan, A.U. Evaluation of inhibitory action of novel non beta-lactam inhibitor against Klebsiella pneumoniae carbapenemase (KPC-2) (2014), PLoS ONE, 9, e108246.
[Gangadharappa 2019] Gangadharappa, B.S.; Sharath, R.; Revanasiddappa, P.D.; Chandramohan, V.; Balasubramaniam, M.; Vardhineni, T.P. Structural insights of metallo-beta-lactamase revealed an effective way of inhibition of enzyme by natural inhibitors (2019), J. Biomol. Struct. Dyn., 38, 3757-3771 .
[Avci 2016] Avci, F.G.; Altinisik, F.E.; Vardar Ulu, D.; Ozkirimli Olmez, E.; Sariyar Akbulut, B. An evolutionarily conserved allosteric site modulates beta-lactamase activity (2016), J. Enzyme Inhib. Med. Chem., 31, 33-40 .
[Li 2015] Li, S.; Zhu, Z.C.; Wang, L.; Zhou, Y.F.; Tang, Y.J.; Miao, Z.M. Prevalence and characterization of extended-spectrum beta-lactamase-producing Enterobacteriaceae in spring waters (2015), Lett. Appl. Microbiol., 61, 544-548 .
[Wei 2015] Wei, D.D.; Wan, L.G.; Yu, Y.; Xu, Q.F.; Deng, Q.; Cao, X.W.; Liu, Y. Characterization of extended-spectrum beta-lactamase, carbapenemase, and plasmid quinolone determinants in Klebsiella pneumoniae isolates carrying distinct types of 16S rRNA methylase genes, and their association with mobile genetic elements (2015), Microb. Drug Resist., 21, 186-193 .
[Porres-Osante 2015] Porres-Osante, N.; Saenz, Y.; Somalo, S.; Torres, C. Characterization of beta-lactamases in faecal Enterobacteriaceae recovered from healthy humans in Spain focusing on AmpC polymorphisms (2015), Microb. Ecol., 70, 132-140 .
[Bansal 2017] Bansal, A.; Kar, D.; Pandey, S.D.; Matcha, A.; Kumar, N.G.; Nathan, S.; Ghosh, A.S. A tyrosine residue along with a glutamic acid of the omega-like loop governs the beta-lactamase activity of MSMEG_4455 in Mycobacterium smegmatis (2017), Protein J., 36, 220-227 .